Pathway figure: ARF1 in mediating gefitinib sensitivity in breast cancer cells
Paper: The small GTPase ADP-Ribosylation Factor 1 mediates the sensitivity of triple negative breast cancer cells to EGFR tyrosine kinase inhibitors. Eric Haines, et al. Cancer Biol Ther. 2015 Oct;16(10):1535-1547. PMC4846185, F7
Candidate Homo sapiens genes, from OCR of the figure and alias matching: EGFR, AXL, ARF1, SRC

Caption: The role of ARF1 in mediating gefitinib sensitivity in breast cancer cells. (A) Upon treatment with the EGFRTKi, gefitinib, ARF1 is recruited to the RTK, AXL, leading to the activation of this GTPase. Activated ARF1 promotes signals through the survival pathways, ERK1/2, Src and AKT. Furthermore, ARF1 attenuates gefitinib-induced apoptotic signals through p38MAPK pathway and JNK activation. Additionally, the actions of ARF1 on the p38MAPK mediate the internalization and degradation of the EGFR. Altogether, ARF1 mediates gefitinib sensitivity in breast cancer cells by promoting cell survival and EGFR stability.
